malonate decarboxylase activation

Organisms with evidence: Escherichia coli str. K-12 substr. MG1655, Klebsiella pneumoniae
Source: MetaCyc
The source copy stores no step order; order and directions below are inferred from shared metabolites.

Reaction steps:
1. 3'-dephospho-CoA + ATP => 2'-(5''-triphospho-α-D-ribosyl)-3'-dephospho-CoA + adenine (EC 2.4.2.52; 2.7.8.25-RXN)
   enzyme: triphosphoribosyl-dephospho-CoA synthase [Escherichia coli], encoded by citG (b0613); located in cytosol
   enzyme: 2-(5''-triphosphoribosyl)-3'-dephosphocoenzyme-A synthase [Klebsiella pneumoniae], encoded by mdcB (P71422)
2. 2'-(5''-triphospho-α-D-ribosyl)-3'-dephospho-CoA + [an apo malonate decarboxylase acyl-carrier protein] => [a holo malonate decarboxylase acyl-carrier-protein] + diphosphate (EC 2.7.7.66; RXN-9101)
   enzyme: phosphoribosyl-dephospho-CoA transferase [Klebsiella pneumoniae], encoded by mdcG (P71426)

Genes (3): citG, mdcB, mdcG

Identifier: PWY-5796
Pathway class: Carrier Biosynthesis
Expected taxonomic range: Bacteria
Key reactions: phosphoribosyl-dephospho-CoA transferase
